Pathway figure: Simplified representation of the DNA damage response pathway ()
Paper: Moving Forward in Cervical Cancer: Enhancing Susceptibility to DNA Repair Inhibition and Damage, an NCI Clinical Trials Planning Meeting Report. Matthew M Harkenrider, et al. J Natl Cancer Inst. 2020 Nov;112(11):1081-1088. PMC7669233, F1
Automatic matches of the figure's words to Homo sapiens gene names (unchecked): ATM, ATR, TP53, CHEK2, CHEK1

Caption: Simplified representation of the DNA damage response pathway (). ATM = ataxia telangiectasia mutated kinase; ATR = ATM and Rad3-related kinase; CHK1/CHK2 = cell cycle checkpoint proteins.
